Compound: Orbencarb
KEGG compound C11087

Properties:
* Formula: C12H16ClNOS
* Exact mass: 257.0641
* Mol weight: 257.7795

Cross-references:
* CAS: 34622-58-7
* PubChem: 13269
* ChEBI: 7778
* NIKKAJI: J1.029D
